# BAAT, bile acid CoA: amino acid N-acyltransferase (glycine N-choloyltransferase) (Macaca mulatta)

Lipid-related gene in the LIPID MAPS Proteome Database (LMP013881). Gene ID 100429419. UniProt F7HT86.

Alternate names: bile acid CoA: amino acid N-acyltransferase (glycine N-choloyltransferase); bile acid-CoA:amino acid N-acyltransferase; bile acid Coenzyme A: amino acid N-acyltransferase;
Map Location: chromosome:15
KEGG pathways: Bile secretion; Biosynthesis of unsaturated fatty acids; Conjugated bile acid biosynthesis, cholate => taurocholate/glycocholate; Metabolic pathways; Peroxisome; Primary bile acid biosynthesis; Taurine and hypotaurine metabolism
GO function: glycine N-choloyltransferase activity (IEA); medium-chain acyl-CoA hydrolase activity (IEA); N-acyltransferase activity (IEA); very long chain acyl-CoA hydrolase activity (IEA)
GO process: acyl-CoA metabolic process (IEA); bile acid biosynthetic process (IEA); bile acid conjugation (IEA); glycine metabolic process (IEA); taurine metabolic process (IEA)
GO component: cytosol (IEA); peroxisome (IEA)
Domains: Acyl-CoA thioester hydrolase/bile acid-CoA amino acid N-acetyltransferase; Acyl-CoA thioesterase, long chain; Alpha/Beta hydrolase fold; BAAT/Acyl-CoA thioester hydrolase C-terminal